20-HETE (cpd10445) in ModelSEED biochemistry

formula C20H31O3, charge -1, mass 319.0; SMILES O=C([O-])CCC/C=C\C/C=C\C/C=C\C/C=C\CCCCCO; InChIKey NNDIXBJHNLFJJP-DTLRTWKJSA-M

Synonyms: (5Z,8Z,11Z,14Z)-20-Hydroxyicosa-5,8,11,14-tetraenoic acid; (5Z,8Z,11Z,14Z)-20-hydroxyeicosatetraenoate; (5Z,8Z,11Z,14Z)-20-hydroxyicosa-5,8,11,14-tetraenoate; (5Z,8Z,11Z,14Z)-20-hydroxyicosatetraenoate; 20-Hydroxy arachidonic acid; 20-Hydroxyeicosatetraenoic acid; 20-Hydroxyicosatetraenoic acid; 20-OH-C20:4(omega-6)(1-)

KEGG C14748; MetaCyc CPD-21314; ChEBI 76624

Formed in:
- NADPH + O2 + H+ + Arachidonate => H2O + NADP + 20-HETE (rxn04847, EC 1.14.15.3)
- O2 + Arachidonate + Reduced flavin <=> H2O + H+ + 20-HETE + Flavin (rxn43106)
- O2 + Arachidonate + reduced [NADPH--hemoprotein reductase] <=> H2O + H+ + 20-HETE + oxidized [NADPH--hemoprotein reductase] (rxn51057)
Consumed in:
- O2 + 20-HETE + reduced [NADPH--hemoprotein reductase] <=> 2 H2O + H+ + 20-oxo-(5Z,8Z,11Z,14Z)-eicosatetraenoate + oxidized [NADPH--hemoprotein reductase] (rxn51059)
- NAD + 20-HETE <=> NADH + H+ + 20-oxo-(5Z,8Z,11Z,14Z)-eicosatetraenoate (rxn51067)
- O2 + 20-HETE + reduced [NADPH--hemoprotein reductase] <=> H2O + H+ + 20-hydroxy-8,9-epoxy-(5Z,11Z,14Z)-eicosatrienoate + oxidized [NADPH--hemoprotein reductase] (rxn55762)